Caption: a Schematic representation of the circular material lifecycle. The fluorinated diol (HDF-OH) is first functionalized with allyl isocyanate to yield the alkene-functionalized monomer (HDF-ENE), which is then crosslinked with pentaerythritol tetrakis(3-mercaptopropionate) (PETMP) via thiol–ene photopolymerization to form a fluorinated network (HDF-X). Upon exposure to NaOH, selective cleavage of urethane and ester bonds enables recovery of the fluorinated monomer (HDF-OH), which is re-functionalized for subsequent printing cycles. b Chemical structure of the thiol–ene crosslinked network (HDF-X), highlighting the cleavable urethane and ester bonds (red), and the corresponding degradation pathway under alkaline conditions leading to HDF-OH and byproducts. c LC–MS analysis of pristine and recycled HDF-OH confirming molecular identity and successful recovery of the fluorinated monomer after degradation
Paper: Volumetric 3D printing of a fluoropolymer and closed-loop chemical recycling of its fluorinated content. Quinten Thijssen, et al. Nat Commun. 2026;17(NA). PMC13153399, F4
Pathway figure: Closed-loop chemical recycling of the developed fluoropolymer-based photoresist
